# RARG
Organism: Homo sapiens
Protein name: Retinoic acid receptor gamma

Ligands in cell-cell communication lists:
1. 17-Epiestriol: listed by MetaLinksDB; metabolite binding; score 393
2. 17-Hydroxyprogesterone: listed by MetaLinksDB; metabolite binding; score 443
3. 17a-Ethynylestradiol: listed by MetaLinksDB; metabolite binding; score 230
4. 5b-Dihydrotestosterone: listed by MetaLinksDB; metabolite binding; score 212
5. 9-cis-Retinoic acid: listed by MetaLinksDB; metabolite activation; metabolite binding; score 976
6. Acitretin: listed by MetaLinksDB; metabolite binding; score 800; metabolite activation
7. Adapalene: listed by MetaLinksDB; metabolite binding; score 851; metabolite activation
8. Aldosterone: listed by MetaLinksDB; metabolite binding; score 358
9. Androstanedione: listed by MetaLinksDB; metabolite binding; score 290
10. Androstenedione: listed by MetaLinksDB; metabolite binding; score 284
11. Androstenol: listed by MetaLinksDB; metabolite binding; score 438
12. Bexarotene: listed by MetaLinksDB; metabolite binding; score 542
13. Budesonide: listed by MetaLinksDB; metabolite binding; score 322
14. Calcitriol: listed by MetaLinksDB; metabolite binding; score 563
15. Cholic acid: listed by MetaLinksDB; metabolite binding; score 388
16. Crustecdysone: listed by MetaLinksDB; metabolite binding; score 334
17. Danazol: listed by MetaLinksDB; metabolite binding; score 347
18. Desoximetasone: listed by MetaLinksDB; metabolite binding; score 389
19. Dexamethasone: listed by MetaLinksDB; metabolite binding; score 300
20. Dihydrotestosterone: listed by MetaLinksDB; metabolite binding; score 436
21. Epitestosterone: listed by MetaLinksDB; metabolite binding; score 291
22. Estradiol: listed by MetaLinksDB; metabolite binding; score 397
23. Ethynodiol Diacetate: listed by MetaLinksDB; metabolite binding; score 351
24. Flunisolide: listed by MetaLinksDB; metabolite binding; score 294
25. Fluocinonide: listed by MetaLinksDB; metabolite binding; score 437
26. Fluorometholone: listed by MetaLinksDB; metabolite binding; score 249
27. Flurandrenolide: listed by MetaLinksDB; metabolite binding; score 346
28. Fluticasone propionate: listed by MetaLinksDB; metabolite binding; score 385
29. IL24 (Interleukin-24): listed by NicheNet v1; predicted
30. Isoursodeoxycholic acid: listed by MetaLinksDB; metabolite binding; score 393
31. Liothyronine: listed by MetaLinksDB; metabolite binding; score 335
32. Lithocholic acid: listed by MetaLinksDB; metabolite binding; score 518
33. Methyltestosterone: listed by MetaLinksDB; metabolite binding; score 352
34. Mifepristone: listed by MetaLinksDB; metabolite binding; score 571
35. Nandrolone: listed by MetaLinksDB; metabolite binding; score 363
36. Norethindrone: listed by MetaLinksDB; metabolite binding; score 446
37. Oleic acid: listed by MetaLinksDB; metabolite binding; score 388
38. PA(16:0/16:0): listed by MetaLinksDB; metabolite binding; score 484
39. Prednisolone: listed by MetaLinksDB; metabolite binding; score 306
40. Progesterone: listed by MetaLinksDB; metabolite binding; score 441
41. Retinal: listed by MEBOCOST; metabolite nuclear receptor
42. Spironolactone: listed by MetaLinksDB; metabolite binding; score 227
43. Stanozolol: listed by MetaLinksDB; metabolite binding; score 301
44. TFF1 (Trefoil factor 1): listed by NicheNet v1; predicted
45. Tazarotene: listed by MetaLinksDB; metabolite binding; score 961; metabolite activation
46. Testosterone: listed by MetaLinksDB; metabolite binding; score 369
47. Testosterone Propionate: listed by MetaLinksDB; metabolite binding; score 310
48. Vitamin A: listed by MEBOCOST; metabolite nuclear receptor
49. all-trans-Retinoic acid: listed by MetaLinksDB; metabolite activation; metabolite binding; score 998
50. beta-Carotene: listed by MEBOCOST; metabolite nuclear receptor